Culture Degeneration Reduces Sex-Related Gene Expression, Alters Metabolite Production and Reduces Insect Pathogenic Response in Cordyceps militaris
Culture Degeneration Reduces Sex-Related Gene Expression, Alters Metabolite Production and Reduces Insect Pathogenic Response in Cordyceps militaris. Peter A. D. Wellham, et al. Microorganisms. 2021 Aug;9(8):1559. PMC8400478, F5

Metabolic pathways as described in the KEGG Database, with mean relative values of detection for parental control strain (left bar in graphs) and degenerated strain (right bar in graphs) samples. Graphs highlighted in red indicate significant differences between the parental control and degenerated strain samples, as determined by both t-test with FDR correction, and having VIP values > 1. Error bars show 95% confidence intervals. Arrows between metabolites present pathway steps.

Text mining of the figure suggests these Homo sapiens genes: MTG1, NT5C2, APRT, MFAP1, WDTC1, ATP8A2
